SCARNA7 (Homo sapiens): relations recorded in Comparative Toxicogenomics Database

SCARNA7 is affected by Lactic Acid [PMID 30851411]; doxorubicin [PMID 29803840]; phenethyl isothiocyanate [PMID 26678675].